CTP biosynthesis via salvage pathway in Streptococcus equi subsp. equi (strain 4047)

Class: Pyrimidine metabolism

Sub-pathway: CTP from cytidine
Step 1 of 3: Uridine kinase, gene udk (SEQ_0699), UniProt C0M9M0, EC 2.7.1.48
  uridine + ATP = UMP + ADP + H(+) [RHEA:16825]
  cytidine + ATP = CMP + ADP + H(+) [RHEA:24674]
  Location: Cytoplasm
  Evidence for the pathway: by sequence model
